One subsystem of iECIAI1_1343, a genome-scale metabolic model of Escherichia coli IAI1: 1 reaction and 1 gene.
The model file names no subsystems; reactions are grouped by the subsystem or pathway that their identifiers have in BiGG, VMH, KEGG or MetaCyc, so a group may be only a fragment of its pathway.

1. Choline dehydrogenase, EC 1.1.1.1
   Choline C5H14NO + Nicotinamide adenine dinucleotide → Betaine aldehyde + H+ + Nicotinamide adenine dinucleotide - reduced  (cytosol)
   Genes: betA

Subsystem: Other Amino Acid Metabolism